OptFlux repository model iAC560: *Vitamin B6 Metabolism
Organism: Leishmania major strain Friedlin
4 reactions and 2 genes.

- H2O + O Phospho 4 hydroxy L threonine -> 4 Hydroxy L threonine + Phosphate in the cytosol. 4-Hydroxy-L-threonine synthase (EC 4.2.3.1), encoded by LmjF14.0350.
- ATP + Pyridoxamine -> ADP + H + Pyridoxamine 5 phosphate in the cytosol. pyridoxal kinase (Pyridoxamine) (EC 2.7.1.35), encoded by LmjF30.1250.
- ATP + Pyridoxal -> ADP + 2 H + Pyridoxal 5 phosphate in the cytosol. pyridoxal kinase (Pyridoxal) (EC 2.7.1.35), encoded by LmjF30.1250.
- ATP + Pyridoxine -> ADP + H + Pyridoxine 5 phosphate in the cytosol. pyridoxal kinase (Pyridoxine) (EC 2.7.1.35), encoded by LmjF30.1250.